Organism: Sulfurimonas denitrificans (strain ATCC 33889 / DSM 1251) (Thiomicrospira denitrificans (strain ATCC 33889 / DSM 1251))

Sub-pathway: N-acetyl-alpha-D-glucosamine 1-phosphate from alpha-D-glucosamine 6-phosphate (route II)
Step 2 of 2: Bifunctional protein GlmU, gene glmU (Suden_1014), UniProt Q30RT9, EC 2.7.7.23, 2.3.1.157
  alpha-D-glucosamine 1-phosphate + acetyl-CoA = N-acetyl-alpha-D-glucosamine 1-phosphate + CoA + H(+) [RHEA:13725]
  N-acetyl-alpha-D-glucosamine 1-phosphate + UTP + H(+) = UDP-N-acetyl-alpha-D-glucosamine + diphosphate [RHEA:13509]
  Cofactors: Mg(2+)
  Location: Cytoplasm
  Function: Catalyzes the last two sequential reactions in the de novo biosynthetic pathway for UDP-N-acetylglucosamine (UDP-GlcNAc). The C-terminal domain catalyzes the transfer of acetyl group from acetyl coenzyme A to glucosamine-1-phosphate (GlcN-1-P) to produce N-acetylglucosamine-1-phosphate (GlcNAc-1-P), which is converted into UDP-GlcNAc by the transfer of uridine 5-monophosphate (from uridine 5-triphosphate), a reaction catalyzed by the N-terminal domain.
  Evidence for the pathway: by sequence model

Sub-pathway: UDP-N-acetyl-alpha-D-glucosamine from N-acetyl-alpha-D-glucosamine 1-phosphate
Step 1 of 1: Bifunctional protein GlmU, gene glmU (Suden_1014), UniProt Q30RT9, EC 2.7.7.23, 2.3.1.157
  alpha-D-glucosamine 1-phosphate + acetyl-CoA = N-acetyl-alpha-D-glucosamine 1-phosphate + CoA + H(+) [RHEA:13725]
  N-acetyl-alpha-D-glucosamine 1-phosphate + UTP + H(+) = UDP-N-acetyl-alpha-D-glucosamine + diphosphate [RHEA:13509]
  Cofactors: Mg(2+)
  Location: Cytoplasm
  Evidence for the pathway: by sequence model

Pathway: UDP-N-acetyl-alpha-D-glucosamine biosynthesis (nucleotide-sugar biosynthesis) in Sulfurimonas denitrificans (strain ATCC 33889 / DSM 1251) (Thiomicrospira denitrificans (strain ATCC 33889 / DSM 1251)).
